Compound: GDP-6-deoxy-D-talose
KEGG compound C02977
Also called: GDP-6-deoxy-alpha-D-talose

[Properties]
* Formula: C16H25N5O15P2
* Exact mass: 589.0822
* Mol weight: 589.34

[Reactions]
* GDP-6-deoxy-D-talose + NAD+ <=> GDP-4-dehydro-6-deoxy-D-mannose + NADH + H+ (R03396, EC 1.1.1.135, 1.1.1.187)
* GDP-6-deoxy-D-talose + NADP+ <=> GDP-4-dehydro-6-deoxy-D-mannose + NADPH + H+ (R03398, EC 1.1.1.135, 1.1.1.187)

[Pathways]
* Fructose and mannose metabolism (map00051)
* O-Antigen nucleotide sugar biosynthesis (map00541)
* Metabolic pathways (map01100)
* Biosynthesis of nucleotide sugars (map01250)

[Modules]
* GDP-6-deoxy-Tal biosynthesis, GDP-Man => GDP-6-deoxy-Tal (M01019)

[Classification]
* Nucleotide sugars [br08020.html] > Monosaccharides vs nucleotides

[Cross-references]
* PubChem: 5888
* ChEBI: 16097
* J-GLOBAL: J1.849.863D
